A drug

Properties
* Formula: C22H32O2
* Exact mass: 328.2402
* Mol weight: 328.49

Efficacy
* Anti-acne, Supplement (vitamin A), Retinoic acid receptor (RAR) agonist

Targets
* NR1B (RAR)

Metabolism
* Enzyme: CYP2C8

Class
* Vitamin and mineral
* DG01604  Retinol derivative
* Metabolizing enzyme substrate
* DG02918  CYP2C8 substrate

This drug is Retinol acetate (JP19).
KEGG drug D01621

Classification
* Anatomical Therapeutic Chemical (ATC) classification > A ALIMENTARY TRACT AND METABOLISM > A11 VITAMINS > A11C VITAMIN A AND D, INCL. COMBINATIONS OF THE TWO > A11CA Vitamin A, plain > A11CA01 Retinol (vit A)
* Anatomical Therapeutic Chemical (ATC) classification > D DERMATOLOGICALS > D10 ANTI-ACNE PREPARATIONS > D10A ANTI-ACNE PREPARATIONS FOR TOPICAL USE > D10AD Retinoids for topical use in acne > D10AD02 Retinol
* Anatomical Therapeutic Chemical (ATC) classification > R RESPIRATORY SYSTEM > R01 NASAL PREPARATIONS > R01A DECONGESTANTS AND OTHER NASAL PREPARATIONS FOR TOPICAL USE > R01AX Other nasal preparations > R01AX02 Retinol
* Anatomical Therapeutic Chemical (ATC) classification > S SENSORY ORGANS > S01 OPHTHALMOLOGICALS > S01X OTHER OPHTHALMOLOGICALS > S01XA Other ophthalmologicals > S01XA02 Retinol
* Risk category of Japanese OTC drugs > Designated second-class OTC drugs > Inorganic and organic chemicals > Retinol acetate
* Risk category of Japanese OTC drugs > Second-class OTC drugs > Inorganic and organic chemicals > Retinol acetate
* Risk category of Japanese OTC drugs > Third-class OTC drugs > Inorganic and organic chemicals > Retinol acetate
* Drug groups > Vitamin and mineral > DG01604  Retinol derivative > DG00123  Retinol (vit A)
* Drug groups > Metabolizing enzyme substrate > DG02918  CYP2C8 substrate > DG00123  Retinol (vit A)
* Target-based classification of drugs > Nuclear receptors > Thyroid hormone like receptors > Retinoic acid receptor (RAR) > NR1B (RAR)
* Drugs listed in the Japanese Pharmacopoeia > Chemicals
* Drug metabolizing enzymes and transporters [br08309.html] > Drug metabolizing enzymes

Comment
* Same as: C13081
* ATC code: A11CA01 D10AD02 R01AX02 S01XA02
* Chemical structure group: DG00123
* Product (DG00123): D06543<JP> D00164<JP/US>

Cross-references
* CAS: 127-47-9
* PubChem: 7848684
* ChEBI: 32095
* LigandBox: D01621
* J-GLOBAL: J34.628D
